Propanoate metabolism in Kluyveromyces lactis NRRL Y-1140
Subsystem of OptFlux repository model iOD907, a genome-scale metabolic model of Kluyveromyces lactis NRRL Y-1140. It holds 6 reactions and 7 genes.

1. R00409 C4 ((2S,3R)-3-Hydroxybutane-1,2,3-tricarboxylate<=>Pyruvate+Succinate) (00173), EC 4.1.3.30
   C04593 (2S,3R)-3-Hydroxybutane-1,2,3-tricarboxylate <-> C00042 Succinate + C00022 Pyruvate  (mitochondrial)
   Genes: ICL2_KLULA_KLLA0E13905g
   KEGG R00409

2. R04425 C4 ((2S,3R)-3-Hydroxybutane-1,2,3-tricarboxylate<=>(Z)-But-2-ene-1,2,3-tricarboxylate+H2O) (00243), EC 4.2.1.3
   C04593 (2S,3R)-3-Hydroxybutane-1,2,3-tricarboxylate <-> C04225 (Z)-But-2-ene-1,2,3-tricarboxylate + C00001 H2O  (mitochondrial)
   Genes: ACO1_KLULA_KLLA0C17314g or ACO2_KLULA_KLLA0C03432g
   KEGG R04425

3. R01354 C3 (ATP+Propanoate<=>Diphosphate+Propionyladenylate) (01094), EC 6.2.1.1, 6.2.1.17
   C00163 Propanoate + C00002 ATP <-> C00013 Diphosphate + C05983 Propionyladenylate  (cytoplasmic)
   Genes: ACS1_KLLA0A03333g or ACS2_KLLA0D17336g
   KEGG R01354

4. R00926 C3 (Propionyladenylate+CoA<=>AMP+Propanoyl-CoA) (01097), EC 6.2.1.1, 6.2.1.17
   C00010 CoA + C05983 Propionyladenylate <-> C00020 AMP + C00100 Propanoyl-CoA  (cytoplasmic)
   Genes: ACS1_KLLA0A03333g or ACS2_KLLA0D17336g
   KEGG R00926

5. R00931 C3 (2-Methylcitrate+CoA<=>Propanoyl-CoA+Oxaloacetate+H2O) (01589), EC 2.3.3.5
   C00010 CoA + C02225 2-Methylcitrate <-> C00036 Oxaloacetate + C00001 H2O + C00100 Propanoyl-CoA  (cytoplasmic)
   Genes: CIT3_KLULA_KLLA0E14235g
   KEGG R00931

6. R04424 C4 (2-Methylcitrate=>(Z)-But-2-ene-1,2,3-tricarboxylate+H2O) (01406), EC 4.2.1.79
   C02225 2-Methylcitrate -> C00001 H2O + C04225 (Z)-But-2-ene-1,2,3-tricarboxylate  (mitochondrial)
   Genes: PDH1_KLULA_KLLA0E14213g
   KEGG R04424